MNXR150574: N-hydroxy-L-tryptophan,[reduced NADPH---hemoprotein reductase]:oxygen oxidoreductase (N-hydroxylating)

Reaction: N,N-dihydroxy-L-tryptophan + [Oxidized NADPH---hemoprotein reductase] + H2O = N-hydroxy-L-tryptophan + [Reduced NADPH---hemoprotein reductase] + O2
Not balanced or not checked.
Compounds:
- N,N-dihydroxy-L-tryptophan (MNXM2696; chebi:58729), C11H11N2O4, charge -1, SMILES O=C([O-])[C@H](CC1=CNC2=C1C=CC=C2)N(O)O
- [Oxidized NADPH---hemoprotein reductase] (MNXM729103; keggC:C03161)
- H2O (WATER; mnx:WATER), H2O, charge 0, SMILES [H]O[H]
- N-hydroxy-L-tryptophan (MNXM2703; chebi:58728), C11H11N2O3, charge -1, SMILES O=C([O-])[C@H](CC1=CNC2=C1C=CC=C2)NO
- [Reduced NADPH---hemoprotein reductase] (MNXM728239; keggC:C03024)
- O2 (MNXM735438; chebi:15379), O2, charge 0, SMILES O=O
EC numbers: 1.14.14.156 (tryptophan N-monooxygenase)

The same reaction in each source database:
- KEGG R09584 (N-hydroxy-L-tryptophan,[reduced NADPH---hemoprotein reductase]:oxygen oxidoreductase (N-hydroxylating)): N-Hydroxy-L-tryptophan + [Reduced NADPH---hemoprotein reductase] + Oxygen <=> N,N-Dihydroxy-L-tryptophan + [Oxidized NADPH---hemoprotein reductase] + H2O
